Reactions and enzymes of one metabolic pathway
- formate dehydrogenase (NADP+) (EC 1.17.1.10); formate dehydrogenase (EC 1.17.1.9) [Saccharomyces cerevisiae S288C FDH1; Escherichia coli K-12 fdoG; Arabidopsis thaliana FDH1]: formate + NADP+ = CO2 + NADPH + H+
   note: natural substrates
   ids: KEGG R00134; MetaCyc FORMATE-DEHYDROGENASE-NADP+-RXN; BRENDA BR29403
- formate-tetrahydrofolate ligase (EC 6.3.4.3) [Homo sapiens MTHFD1, MTHFD1L; Mus musculus Mthfd1, Mthfd1l; Saccharomyces cerevisiae S288C ADE3, MIS1; Arabidopsis thaliana THFS]: ATP + formate + tetrahydrofolate = ADP + phosphate + 10-formyltetrahydrofolate
   note: natural substrates
   ids: KEGG R00943; MetaCyc FORMATETHFLIG-RXN; SABIO-RK 51; BRENDA BR140,BS441068
- anaerobic carbon-monoxide dehydrogenase (EC 1.2.7.4): CO + H2O + 2 oxidized ferredoxin = CO2 + 2 reduced ferredoxin + 2 H+
   note: natural substrates, generic, protein
   ids: KEGG R07157; MetaCyc 1.2.7.4-RXN; BRENDA BR36793
- methylenetetrahydrofolate reductase [NAD(P)H] (EC 1.5.1.20) [Saccharomyces cerevisiae S288C MET12; Bacillus subtilis subsp. subtilis str. 168 yitJ]; methylenetetrahydrofolate reductase (ferredoxin) (EC 1.5.7.1): 5-methyltetrahydrofolate + oxidized ferredoxin = 5,10-methylenetetrahydrofolate + reduced ferredoxin + 2 H+
   note: natural substrates, generic, protein
   ids: KEGG R01217; MetaCyc RXN-5061; BRENDA BR48613
- CO-methylating acetyl-CoA synthase (EC 2.3.1.169): acetyl-CoA + a [Co(I) corrinoid Fe-S protein] = CO + CoA + a [methyl-Co(III) corrinoid Fe-S protein]
   note: natural substrates, protein
   ids: MetaCyc ACETYLSYNCLTH-RXN; BRENDA BR48047
- 5-methyltetrahydrofolate:corrinoid/iron-sulfur protein Co-methyltransferase (EC 2.1.1.258): [methyl-Co(III) corrinoid Fe-S protein] + tetrahydrofolate = [Co(I) corrinoid Fe-S protein] + 5-methyltetrahydrofolate + H+
   note: natural substrates, protein
   ids: MetaCyc METHCOCLTH-RXN
-  (EC 1.5.1.M4): 5-methyltetrahydrofolate + NAD+ + reduced ferredoxin [iron-sulfur] cluster = 5,10-methylenetetrahydrofolate + oxidized ferredoxin [iron-sulfur] cluster + NADH
   note: natural substrates, generic, protein
   ids: MetaCyc RXN-21797
- methylenetetrahydrofolate dehydrogenase (NAD+) (EC 1.5.1.15) [Homo sapiens MTHFD2L, MTHFD2; Mus musculus Mthfd2l, Mthfd2; Saccharomyces cerevisiae S288C MTD1]; methylenetetrahydrofolate dehydrogenase (NADP+) (EC 1.5.1.5) [Homo sapiens MTHFD1, MTHFD2L; Mus musculus Mthfd1, Mthfd2l; Saccharomyces cerevisiae S288C ADE3, MIS1; Escherichia coli K-12 folD; Arabidopsis thaliana FOLD1, FOLD2, FOLD3, FOLD4; Bacillus subtilis subsp. subtilis str. 168 folD]: 5,10-methylenetetrahydrofolate + NADP+ = 5,10-methenyltetrahydrofolate + NADPH + H+
   note: natural substrates
   ids: KEGG R01220; MetaCyc METHYLENETHFDEHYDROG-NADP-RXN; SABIO-RK 73; BRENDA BR36902,BS454753
- methylenetetrahydrofolate reductase [NAD(P)H] (EC 1.5.1.20) [Saccharomyces cerevisiae S288C MET12; Bacillus subtilis subsp. subtilis str. 168 yitJ]; methylenetetrahydrofolate reductase (NADPH) (EC 1.5.1.53) [Homo sapiens MTHFR; Mus musculus Mthfr; Saccharomyces cerevisiae S288C MET13]; methylenetetrahydrofolate reductase (NADH) (EC 1.5.1.54) [Escherichia coli K-12 metF; Arabidopsis thaliana MTHFR1, MTHFR2]: 5-methyltetrahydrofolate + NAD+ = 5,10-methylenetetrahydrofolate + NADH + H+
   note: natural substrates
   ids: KEGG R07168; MetaCyc 1.5.1.20-RXN_WOP,RXN-22438; SABIO-RK 9210; BRENDA BR36896_WOP
- methenyltetrahydrofolate cyclohydrolase (EC 3.5.4.9) [Homo sapiens MTHFD1, MTHFD2L, MTHFD2; Mus musculus Mthfd1, Mthfd2l, Mthfd2; Saccharomyces cerevisiae S288C ADE3, MIS1; Escherichia coli K-12 folD; Arabidopsis thaliana FOLD1, FOLD2, FOLD3, FOLD4; Bacillus subtilis subsp. subtilis str. 168 folD]: 5,10-methenyltetrahydrofolate + H2O = 10-formyltetrahydrofolate
   note: natural substrates
   ids: KEGG R01655; MetaCyc METHENYLTHFCYCLOHYDRO-RXN; SABIO-RK 74; BRENDA BR22746
Gene names in square brackets are Swiss-Prot proteins with that EC number.

Pathway: reductive acetyl coenzyme A pathway I (homoacetogenic bacteria) (MetaCyc pathway; reactions matched in BKMS-react)